Pathway: AMP biosynthesis via de novo pathway
Organism: Corynebacterium glutamicum (strain ATCC 13032 / DSM 20300 / JCM 1318 / BCRC 11384 / CCUG 27702 / LMG 3730 / NBRC 12168 / NCIMB 10025 / NRRL B-2784 / 534)

Class: Purine metabolism

Sub-pathway: AMP from IMP
Step 1 of 2: Adenylosuccinate synthetase, gene purA (Cgl2766), UniProt Q8NM16, EC 6.3.4.4
  IMP + L-aspartate + GTP = N(6)-(1,2-dicarboxyethyl)-AMP + GDP + phosphate + 2 H(+) [RHEA:15753]
  Cofactors: Mg(2+)
  Location: Cytoplasm
  Evidence for the pathway: by sequence model
